ADSS2 (Homo sapiens): relations recorded in HumanCyc
Pathway Commons derived these pairs by rule from the database's reactions. Any PMIDs belong to those reactions, and may not test the pair.

ADSS2 catalyses a step that follows the step catalysed by ACY3 [PMID 1592113, 2004783, 8252036]; ADAL [PMID 1592113, 2004783, 15786719, 21755941, 32144205]; AGA [PMID 2004783, 10571008]; AMPD1 [PMID 1400401, 1429593, 1592113, 2004783, 2345176, 9857047 and 1 more]; AMPD2 [PMID 1400401, 1429593, 1592113, 2004783, 2345176, 7646062 and 3 more]; AMPD3 [PMID 1400401, 1429593, 1592113, 2004783, 2345176, 9857047 and 1 more]; ASPA [PMID 1592113, 2004783, 15786719, 16669630, 17027983, 17194761 and 1 more]; ASPG [PMID 1592113, 2004783, 15786719, 24657844, 28542249]; ASRGL1 [PMID 1592113, 2004783, 15786719, 19839645, 22861376, 22891768 and 1 more]; GOT1 [PMID 1592113, 2004783, 2225456, 6930651, 7460273]; GOT1L1 [PMID 2004783]; SLC1A1 [PMID 1592113, 2004783, 14530974]; SLC1A2 [PMID 1592113, 2004783, 14530974]; SLC1A6 [PMID 1592113, 2004783, 14530974].